# CCL14 / CCL15 (MIP-5 / MIP-1delta)
Organism: Homo sapiens

Receptors in cell-cell communication lists:
1. CCR 1/10: listed by Kirouac 2010